lorazepam
Type: synthetic organic, approved drug

Targets:
1. α1B-adrenoceptor [Adra1b] (allosteric modulator, positive; pKi 3.8; rat; PMID 10565838)
2. GPR68 [GPR68] (allosteric modulator, positive; human; lorazepam characterised as a non-selective GPR68 positive allosteric modulator for the agonist proton in cAMP production; PMID 26550826)